aniracetam
Rattus norvegicus, Comparative Toxicogenomics Database, MeSH C036466

Interactions in context:
- [alpha-Amino-3-hydroxy-5-methyl-4-isoxazolepropionic Acid co-treated with aniracetam] results in increased phosphorylation of AKT1 protein (PMID 15287886)
- 2,3-dioxo-6-nitro-7-sulfamoylbenzo(f)quinoxaline inhibits the reaction [[alpha-Amino-3-hydroxy-5-methyl-4-isoxazolepropionic Acid co-treated with aniracetam] results in increased expression of BDNF mRNA] (PMID 15287886)
- 2-(4-morpholinyl)-8-phenyl-4H-1-benzopyran-4-one inhibits the reaction [[alpha-Amino-3-hydroxy-5-methyl-4-isoxazolepropionic Acid co-treated with aniracetam] results in increased expression of BDNF mRNA] (PMID 15287886)
- 2-(4-morpholinyl)-8-phenyl-4H-1-benzopyran-4-one inhibits the reaction [[alpha-Amino-3-hydroxy-5-methyl-4-isoxazolepropionic Acid co-treated with aniracetam] results in increased secretion of BDNF protein] (PMID 15287886)
- [alpha-Amino-3-hydroxy-5-methyl-4-isoxazolepropionic Acid co-treated with aniracetam] results in increased expression of BDNF mRNA (PMID 15287886)
- [alpha-Amino-3-hydroxy-5-methyl-4-isoxazolepropionic Acid co-treated with aniracetam] results in increased secretion of BDNF protein (PMID 15287886)
- U 0126 inhibits the reaction [[alpha-Amino-3-hydroxy-5-methyl-4-isoxazolepropionic Acid co-treated with aniracetam] results in increased expression of BDNF mRNA] (PMID 15287886)
- [alpha-Amino-3-hydroxy-5-methyl-4-isoxazolepropionic Acid co-treated with aniracetam] results in increased phosphorylation of LYN protein (PMID 15287886)
- 2-(4-morpholinyl)-8-phenyl-4H-1-benzopyran-4-one inhibits the reaction [[alpha-Amino-3-hydroxy-5-methyl-4-isoxazolepropionic Acid co-treated with aniracetam] results in increased phosphorylation of MAPK1 protein] (PMID 15287886)
- [alpha-Amino-3-hydroxy-5-methyl-4-isoxazolepropionic Acid co-treated with aniracetam] results in increased phosphorylation of MAPK1 protein (PMID 15287886)
- Wortmannin inhibits the reaction [[alpha-Amino-3-hydroxy-5-methyl-4-isoxazolepropionic Acid co-treated with aniracetam] results in increased phosphorylation of MAPK1 protein] (PMID 15287886)
- 2-(4-morpholinyl)-8-phenyl-4H-1-benzopyran-4-one inhibits the reaction [[alpha-Amino-3-hydroxy-5-methyl-4-isoxazolepropionic Acid co-treated with aniracetam] results in increased phosphorylation of MAPK3 protein] (PMID 15287886)
- [alpha-Amino-3-hydroxy-5-methyl-4-isoxazolepropionic Acid co-treated with aniracetam] results in increased phosphorylation of MAPK3 protein (PMID 15287886)
- Wortmannin inhibits the reaction [[alpha-Amino-3-hydroxy-5-methyl-4-isoxazolepropionic Acid co-treated with aniracetam] results in increased phosphorylation of MAPK3 protein] (PMID 15287886)
- [alpha-Amino-3-hydroxy-5-methyl-4-isoxazolepropionic Acid co-treated with aniracetam] results in increased phosphorylation of NTRK2 protein (PMID 15287886)

Effects on cell and tissue processes:
- 2-(4-morpholinyl)-8-phenyl-4H-1-benzopyran-4-one inhibits the reaction [[alpha-Amino-3-hydroxy-5-methyl-4-isoxazolepropionic Acid co-treated with aniracetam] inhibits the reaction [Glutamic Acid results in decreased cellular metabolic process]], in Cerebellum, Neurons, Cells, Cultured (PMID 15287886)
- 4-amino-5-(4-methylphenyl)-7-(tert-butyl)pyrazolo(3,4-d)pyrimidine inhibits the reaction [[alpha-Amino-3-hydroxy-5-methyl-4-isoxazolepropionic Acid co-treated with aniracetam] inhibits the reaction [Glutamic Acid results in decreased cellular metabolic process]], in Cerebellum, Neurons, Cells, Cultured (PMID 15287886)
- [alpha-Amino-3-hydroxy-5-methyl-4-isoxazolepropionic Acid co-treated with aniracetam] inhibits the reaction [Glutamic Acid results in decreased cellular metabolic process], in Cerebellum, Neurons, Cells, Cultured (PMID 15287886)
- BDNF protein affects the reaction [[alpha-Amino-3-hydroxy-5-methyl-4-isoxazolepropionic Acid co-treated with aniracetam] inhibits the reaction [Glutamic Acid results in decreased cellular metabolic process]], in Cerebellum, Neurons, Cells, Cultured (PMID 15287886)
- Cycloheximide inhibits the reaction [[alpha-Amino-3-hydroxy-5-methyl-4-isoxazolepropionic Acid co-treated with aniracetam] inhibits the reaction [Glutamic Acid results in decreased cellular metabolic process]], in Cerebellum, Neurons, Cells, Cultured (PMID 15287886)
- staurosporine aglycone inhibits the reaction [[alpha-Amino-3-hydroxy-5-methyl-4-isoxazolepropionic Acid co-treated with aniracetam] inhibits the reaction [Glutamic Acid results in decreased cellular metabolic process]], in Cerebellum, Neurons, Cells, Cultured (PMID 15287886)
- U 0126 inhibits the reaction [[alpha-Amino-3-hydroxy-5-methyl-4-isoxazolepropionic Acid co-treated with aniracetam] inhibits the reaction [Glutamic Acid results in decreased cellular metabolic process]], in Cerebellum, Neurons, Cells, Cultured (PMID 15287886)
